Compound: 1-PEtN-KDO-lipid A
KEGG compound C21996
Also called: H. pylori KDO-lipid A 1-(2-aminoethyl phosphate)

Properties
* Formula: C122H231N3O32P2
* Exact mass: 2312.6016
* Mol weight: 2314.08

Reactions
* 1-PEtN-KDO-lipid A + H2O <=> 4'-Dephosphorylated 1-PEtN-KDO-lipid A + Orthophosphate (R12203, EC 3.1.3.-)
* 1-PEtN-KDO2-lipid A + H2O <=> 1-PEtN-KDO-lipid A + 3-Deoxy-D-manno-octulosonate (R12219, EC 3.2.1.144)

Pathways
* Lipopolysaccharide biosynthesis (map00540)
* Metabolic pathways (map01100)

Modules
* KDO2-lipid A modification pathway (M00867)

Classification
* Lipids > SL  Saccharolipids > SL02 Acylaminosugar glycans

Cross-references
* PubChem: 384585057
